Organism: Mus musculus
Source: PhosphoSitePlus regulatory sites

Modified sites with a known effect (2):
- S388 phosphorylation: RQSPPLNsSLLREPR | function: activity, induced | note: mutation of serines 388 and 389 to alanine abrogated cAMP accumulation in response to CL316243. | PMID 16144970
- S389 phosphorylation: QSPPLNSsLLREPRH | function: activity, induced | note: mutation of serines 388 and 389 to alanine abrogated cAMP accumulation in response to CL316243. | PMID 16144970

Protein: Adrb3 (adrenergic receptor, beta 3)
Protein type: GPCR, family 1; Membrane protein, integral; Membrane protein, multi-pass; Receptor, GPCR
UniProt: P25962-2
